microRNA: hsa-miR-99a-3p
Species: Homo sapiens
Database: DIANA-TarBase

Experimentally supported targets (19):
- ABLIM1 (actin binding LIM protein 1)
- ANPEP (alanyl aminopeptidase, membrane)
- CLTC (clathrin heavy chain)
- CPEB3 (cytoplasmic polyadenylation element binding protein 3)
- CYLD (CYLD lysine 63 deubiquitinase)
- FOCAD (focadhesin)
- KCNK6 (potassium two pore domain channel subfamily K member 6)
- KPNA4 (karyopherin subunit alpha 4)
- MON2 (MON2 regulator of endosome-to-Golgi trafficking)
- MPC2 (mitochondrial pyruvate carrier 2)
- MTHFD1L (methylenetetrahydrofolate dehydrogenase (NADP+ dependent) 1 like)
- NUDT3 (nudix hydrolase 3)
- PAXBP1 (PAX3 and PAX7 binding protein 1)
- PHLPP1 (PH domain and leucine rich repeat protein phosphatase 1)
- PPL (periplakin)
- SLC7A14 (solute carrier family 7 member 14)
- SNX29 (sorting nexin 29)
- XRCC6 (X-ray repair cross complementing 6)
- YY1 (YY1 transcription factor)
